Organism: Bifidobacterium longum (strain NCC 2705)

Sub-pathway: spermidine from putrescine
Step 1 of 1: Probable polyamine aminopropyl transferase, gene speE (BL1365), UniProt Q8G4L4, EC 2.5.1.16
  S-adenosyl 3-(methylsulfanyl)propylamine + putrescine = S-methyl-5'-thioadenosine + spermidine + H(+) [RHEA:12721]
  Location: Cytoplasm
  Function: Catalyzes the irreversible transfer of a propylamine group from the amino donor S-adenosylmethioninamine (decarboxy-AdoMet) to putrescine (1,4-diaminobutane) to yield spermidine.

Pathway: spermidine biosynthesis (amine and polyamine biosynthesis) in Bifidobacterium longum (strain NCC 2705).
